# Intrinsic apoptotic pathway
KEGG network element N00098, Homo sapiens
Type: Reference

## Definition
(PMAIP1,BBC3,BAD,BCL2L11) -| (BCL2,BCL2L1) -| (BAX,BAK1) -> CYCS == APAF1 -> CASP9 -> (CASP3,CASP7)

## Steps
(1) (PMAIP1,BBC3,BAD,BCL2L11) inhibits (BCL2,BCL2L1).
(2) (BCL2,BCL2L1) inhibits (BAX,BAK1).
(3) (BAX,BAK1) leads to CYCS.
(4) CYCS forms a complex with APAF1.
(5) APAF1 activates CASP9.
(6) CASP9 activates (CASP3,CASP7).

## Genes
- PMAIP1; phorbol-12-myristate-13-acetate-induced protein 1 (GeneID 5366)
- BBC3; BCL2 binding component 3 (GeneID 27113)
- BAD; BCL2 associated agonist of cell death (GeneID 572)
- BCL2L11; BCL2 like 11 (GeneID 10018)
- BCL2; BCL2, apoptosis regulator (GeneID 596)
- BCL2L1; BCL2 like 1 (GeneID 598)
- BAX; BCL2 associated X, apoptosis regulator (GeneID 581)
- BAK1; BCL2 antagonist/killer 1 (GeneID 578)
- CYCS; cytochrome c, somatic (GeneID 54205)
- APAF1; apoptotic peptidase activating factor 1 (GeneID 317)
- CASP9; caspase 9 (GeneID 842)
- CASP3; caspase 3 (GeneID 836)
- CASP7; caspase 7 (GeneID 840)

## Network maps
- Apoptosis (nt06524)
- Colorectal cancer (nt06260)
- Small cell lung cancer (nt06267)
- Apoptosis (cancer) (nt06231)
- Parkinson disease (nt06463)
- Amyotrophic lateral sclerosis (nt06464)
- Pathways of neurodegeneration (nt06466)
- Human immunodeficiency virus 1 (HIV-1) (nt06161)
- Influenza A virus (IAV) (nt06170)
- Herpes simplex virus 1 (HSV-1) (nt06168)
- Epstein-Barr virus (EBV) (nt06165)
- Human papillomavirus (HPV) (nt06166)

## Pathways
- Apoptosis (hsa04210)

## References
- Vucic D et al. Ubiquitylation in apoptosis: a post-translational modification at the edge of life and death. Nat Rev Mol Cell Biol 12:439-52 (2011) doi:10.1038/nrm3143
- Strasser A. The role of BH3-only proteins in the immune system. Nat Rev Immunol 5:189-200 (2005) doi:10.1038/nri1568
- Tait SW and Green DR. Mitochondria and cell death: outer membrane permeabilization and beyond. Nat Rev Mol Cell Biol 11:621-32 (2010) doi:10.1038/nrm2952
